# Pik3r2, phosphatidylinositol 3-kinase, regulatory subunit, polypeptide 2 (p85 beta) (Mus musculus)

Lipid-related gene in the LIPID MAPS Proteome Database (LMP002949). Gene ID 18709. UniProt O08908.

Synonyms: p85beta
Alternate names: phosphatidylinositol 3-kinase regulatory subunit beta; PI3-kinase subunit p85-beta; PI3K regulatory subunit beta; PI3-kinase regulatory subunit beta; ptdIns-3-kinase regulatory subunit beta; ptdIns-3-kinase regulatory subunit p85-beta; phosphatidylinositol 3-kinase 85 kDa regulatory subunit beta
Map Location: 8 B3.3 8 34.15 cM
Function: Regulatory subunit of phosphoinositide-3-kinase (PI3K), a kinase that phosphorylates PtdIns(4,5)P2 (Phosphatidylinositol 4,5-bisphosphate) to generate phosphatidylinositol 3,4,5- trisphosphate (PIP3). PIP3 plays a key role by recruiting PH domain-containing proteins to the membrane, including AKT1 and PDPK1, activating signaling cascades involved in cell growth, survival, proliferation, motility and morphology. Binds to activated (phosphorylated) protein-tyrosine kinases, through its SH2 domain, and acts as an adapter, mediating the association of the p110 catalytic unit to the plasma membrane. Indirectly regulates autophagy. {ECO:0000250 UniProtKB:O00459}.
Ptm: Phosphorylated in response to signaling from activated receptor-type protein kinases. Dephosphorylated by PTPRJ. Dephosphorylated at Tyr-649 by PTPN13. Phosphorylation of Tyr-649 impairs while its dephosphorylation promotes interaction with FBXL2 and SCF(FBXL2)-mediated polyubiquitination. {ECO:0000250 UniProtKB:O00459}.
Ptm: Ubiquitinated. Polyubiquitination by the SCF(FBXL2) complex probably promotes proteasomal degradation of PIK3R2. {ECO:0000250 UniProtKB:O00459}.
Similarity: Belongs to the PI3K p85 subunit family. {ECO:0000305}.
Similarity: Contains 1 Rho-GAP domain. {ECO:0000255 PROSITE- ProRule:PRU00172}.
Similarity: Contains 1 SH3 domain. {ECO:0000255 PROSITE- ProRule:PRU00192}.
Similarity: Contains 2 SH2 domains. {ECO:0000255 PROSITE- ProRule:PRU00191}.
Subunit: Heterodimer of a regulatory subunit PIK3R2 and a p110 catalytic subunit (PIK3CA, PIK3CB or PIK3CD). Interacts with AXL. Interacts with FLT1 (tyrosine-phosphorylated) and FLT4 (tyrosine- phosphorylated) (By similarity). Interacts with NYAP1, NYAP2 and MYO16 (PubMed:21946561). Interacts with FBXL2; PIK3R2 is a substrate of the SCF(FBXL2) complex. Interacts with PTPN13; dephosphorylates PIK3R2 (By similarity). {ECO:0000250 UniProtKB:O00459, ECO:0000269 PubMed:21946561}.
KEGG pathways: AMPK signaling pathway; cAMP signaling pathway; cGMP-PKG signaling pathway; Signaling pathways regulating pluripotency of stem cells
GO function: phosphatidylinositol 3-kinase regulator activity (IEA)
GO process: insulin receptor signaling pathway (NAS); phosphatidylinositol-3-phosphate biosynthetic process (IMP); regulation of phosphorylation (NAS)
GO component: phosphatidylinositol 3-kinase complex (NAS)
Domains: PI3 kinase, P85 regulatory subunit; Rho GTPase activation protein; Rho GTPase-activating protein domain; SH2 domain; SH3_domain